MNXR184710: 3'-phosphate/5'-hydroxy nucleic acid ligase

Reaction: GMP (MNXM1101285) + diphosphate (MNXM11) + H(+) (MNXM1) + RNA-Holder (MNXM681160) = GTP (MNXM1103553) + Cyclic-Phosphate-Terminated-RNAs (MNXM727721) + 5Prime-OH-Terminated-RNAs (MNXM729272) + H2O (WATER)
Mass and charge balanced.
EC numbers: 6.5.1.8 (3'-phosphate/5'-hydroxy nucleic acid ligase)

The same reaction in each source database:
- ModelSEED rxn42616: H2O + GTP + 5Prime-OH-Terminated-RNAs + Cyclic-Phosphate-Terminated-RNAs = PPi + 2 H+ + GMP + RNA-Holder
